MIBiG BGC0003337: Pepticinnamin Q, Pepticinnamin R, Pepticinnamin S, Pepticinnamin T and 5 more

Organism: Streptomyces sp. strain SCSIO 68065 (NCBI taxon 1931)
Biosynthetic class: NRPS, Type I (thioesterases Pcn-1 (Type II), Pcn26 (Type I); release by hydrolysis (form linear products like pepticinnamin Q and pepticinnamin T); release by macrolactamization (Cyclization - intramolecular nucleophilic attack by the serine amino group on the glycine carbonyl, resulting in diketopiperazine formation like pepticinnamin S and pepticinnamin G)); PKS, Type II aromatic
Locus: PX289652, positions 1-79132. Evidence linking the locus to the compound: Heterologous expression [doi:10.1021/acs.jnatprod.5c00991]; Correlation of genomic and metabolomic data [doi:10.1021/acs.jnatprod.5c00991]
Annotation: completeness unknown, quality questionable.

Compounds
- Pepticinnamin Q: C43H52ClN5O12, 865.3301 Da; SMILES O=C(N[C@@H](CC1=CC=C(O)C=C1)C(N(C)[C@@H](CC2=C(Cl)C(O)=C(OC)C=C2)C(N(C)[C@@H](C)C(N[C@H](CO)C(NCC(O)=O)=O)=O)=O)=O)/C=C/C3=CC=CC=C3[C@H](O4)[C@H]4CCC; structure evidence: NMR [doi:10.1021/acs.jnatprod.5c00991]; Mass spectrometry [doi:10.1021/acs.jnatprod.5c00991]; Other (heterologous expression) [doi:10.1021/acs.jnatprod.5c00991]
- Pepticinnamin R: C38H44ClN3O9, 721.2766 Da; SMILES O=C(N[C@@H](CC1=CC=C(O)C=C1)C(N(C)[C@@H](CC2=C(Cl)C(O)=C(OC)C=C2)C(N(C)[C@@H](C)C(O)=O)=O)=O)/C=C/C3=CC=CC=C3[C@H](O4)[C@H]4CCC; structure evidence: NMR [doi:10.1021/acs.jnatprod.5c00991]; Mass spectrometry [doi:10.1021/acs.jnatprod.5c00991]; Other (heterologous expression) [doi:10.1021/acs.jnatprod.5c00991]
- Pepticinnamin S: C43H50ClN5O11, 847.3195 Da; SMILES O=C(N[C@@H](CC1=CC=C(O)C=C1)C(N(C)[C@@H](CC2=C(Cl)C(O)=C(OC)C=C2)C(N(C)[C@@H](C)C(OC[C@H]3NC(CNC3=O)=O)=O)=O)=O)/C=C/C4=CC=CC=C4[C@H](O5)[C@H]5CCC; structure evidence: NMR [doi:10.1021/acs.jnatprod.5c00991]; Mass spectrometry [doi:10.1021/acs.jnatprod.5c00991]; Other (heterologous expression) [doi:10.1021/acs.jnatprod.5c00991]
- Pepticinnamin T: C43H52ClN5O11, 849.3352 Da; SMILES O=C(N[C@@H](CC1=CC=C(O)C=C1)C(N(C)[C@@H](CC2=C(Cl)C(O)=C(OC)C=C2)C(N(C)[C@@H](C)C(N[C@H](CO)C(NCC(O)=O)=O)=O)=O)=O)/C=C/C3=CC=CC=C3/C=C\CCC; structure evidence: NMR [doi:10.1021/acs.jnatprod.5c00991]; Mass spectrometry [doi:10.1021/acs.jnatprod.5c00991]; Other (heterologous expression) [doi:10.1021/acs.jnatprod.5c00991]
- Pepticinnamin U: C23H25NO5, 395.1733 Da; SMILES O=C(N[C@@H](CC1=CC=C(O)C=C1)C(O)=O)/C=C/C2=CC=CC=C2[C@H](O3)[C@H]3CCC; structure evidence: NMR [doi:10.1021/acs.jnatprod.5c00991]; Mass spectrometry [doi:10.1021/acs.jnatprod.5c00991]; Other (heterologous expression) [doi:10.1021/acs.jnatprod.5c00991]
- Pepticinnamin V: C23H25NO4, 379.1784 Da; SMILES O=C(N[C@@H](CC1=CC=C(O)C=C1)C(O)=O)/C=C/C2=CC=CC=C2/C=C\CCC; structure evidence: NMR [doi:10.1021/acs.jnatprod.5c00991]; Mass spectrometry [doi:10.1021/acs.jnatprod.5c00991]; Other (heterologous expression) [doi:10.1021/acs.jnatprod.5c00991]
- Pepticinnamin H: C38H44ClN3O8, 705.2817 Da; SMILES O=C(N[C@@H](CC1=CC=C(O)C=C1)C(N(C)[C@@H](CC2=C(Cl)C(O)=C(OC)C=C2)C(N(C)[C@@H](C)C(O)=O)=O)=O)/C=C/C3=CC=CC=C3/C=C\CCC; structure evidence: Other (XRD) [doi:10.1021/acs.jnatprod.5c00991]; NMR [doi:10.1021/acs.jnatprod.5c00991]; Mass spectrometry [doi:10.1021/acs.jnatprod.5c00991]; Other (heterologous expression) [doi:10.1021/acs.jnatprod.5c00991]; database ids npatlas:NPA033141
- Pepticinnamin G: C43H50ClN5O10, 831.3246 Da; SMILES O=C(N[C@@H](CC1=CC=C(O)C=C1)C(N(C)[C@@H](CC2=C(Cl)C(O)=C(OC)C=C2)C(N(C)[C@@H](C)C(OC[C@H]3NC(CNC3=O)=O)=O)=O)=O)/C=C/C4=CC=CC=C4/C=C\CCC; structure evidence: NMR [doi:10.1021/acs.jnatprod.5c00991]; Mass spectrometry [doi:10.1021/acs.jnatprod.5c00991]; Other (heterologous expression) [doi:10.1021/acs.jnatprod.5c00991]; database ids npatlas:NPA033140
- Pepticinnamin M: C37H43N3O6, 625.3152 Da; SMILES O=C(N[C@@H](CC1=CC=C(O)C=C1)C(N(C)[C@@H](CC2=CC=CC=C2)C(N(C)[C@@H](C)C(O)=O)=O)=O)/C=C/C3=CC=CC=C3/C=C\CCC; structure evidence: NMR [doi:10.1021/acs.jnatprod.5c00991]; Mass spectrometry [doi:10.1021/acs.jnatprod.5c00991]; Other (heterologous expression) [doi:10.1021/acs.jnatprod.5c00991]

References: doi:10.1021/acs.jnatprod.5c00991